MNXR200838: [methyl-Co(III) glycine betaine-specific corrinoid protein]--tetrahydrofolate methyltransferase

Reaction: (6S)-5,6,7,8-tetrahydrofolate (MNXM1103936) + methyl-Co(III)-[glycine betaine-specific corrinoid protein] (MNXM1563223) = (6S)-5-methyl-5,6,7,8-tetrahydrofolate (MNXM1363963) + Co(I)-[glycine betaine-specific corrinoid protein] (MNXM1563222)
Not balanced or not checked.
Compounds:
- (6S)-5,6,7,8-tetrahydrofolate (MNXM1103936; chebi:57453), C19H21N7O6, charge -2, SMILES NC1=NC2=C(N[C@@H](CNC3=CC=C(C(=O)N[C@@H](CCC(=O)[O-])C(=O)[O-])C=C3)CN2)C(=O)N1
- methyl-Co(III)-[glycine betaine-specific corrinoid protein] (MNXM1563223; rheaG:16948)
- (6S)-5-methyl-5,6,7,8-tetrahydrofolate (MNXM1363963; chebi:18608), C20H23N7O6, charge -2, SMILES CN1C2=C(N=C(N)NC2=O)NC[C@@H]1CNC1=CC=C(C(=O)N[C@@H](CCC(=O)[O-])C(=O)[O-])C=C1
- Co(I)-[glycine betaine-specific corrinoid protein] (MNXM1563222; rheaG:16947)
EC numbers: 2.1.1.378 ([methyl-Co(III) glycine betaine-specific corrinoid protein]--tetrahydrofolate methyltransferase)

The same reaction in each source database:
- Rhea 66000: methyl-Co(III)-[glycine betaine-specific corrinoid protein] + (6S)-5,6,7,8-tetrahydrofolate = Co(I)-[glycine betaine-specific corrinoid protein] + (6S)-5-methyl-5,6,7,8-tetrahydrofolate + H(+)
